19 reactions in ModelSEED biochemistry, ordered through shared intermediates.

1. Sedoheptulose 1,7-bisphosphate <=> Glycerone-phosphate + D-Erythrose4-phosphate
  Sedoheptulose 1,7-bisphosphate D-glyceraldehyde-3-phosphate-lyase, rxn01334; EC 4.1.2.-, 4.1.2.13; dG'0 4.1 +/- 0.7 kcal/mol (eQuilibrator)
2. beta-D-Fructose 1,6-bisphosphate <=> Glycerone-phosphate + Glyceraldehyde3-phosphate
  beta-D-fructose-1,6-bisphosphate D-glyceraldehyde-3-phosphate-lyase (glycerone-phosphate-forming), rxn15116; EC 4.1.2.13; dG'0 5.6 +/- 0.5 kcal/mol (openTECR)
3. Glyceraldehyde3-phosphate <=> Glycerone-phosphate
  D-glyceraldehyde-3-phosphate aldose-ketose-isomerase, rxn00747; EC 5.3.1.1; dG'0 -1.9 +/- 0.1 kcal/mol (openTECR)
4. H2O + Sedoheptulose 1,7-bisphosphate => Phosphate + Sedoheptulose7-phosphate
  Sedoheptulose 1,7-bisphosphate 1-phosphohydrolase, rxn01345; EC 3.1.3.11, 3.1.3.37; dG'0 -4.2 +/- 0.8 kcal/mol (eQuilibrator)
5. Glyceraldehyde3-phosphate + Sedoheptulose7-phosphate <=> ribose-5-phosphate + D-Xylulose5-phosphate
  Sedoheptulose-7-phosphate:D-glyceraldehyde-3-phosphate glycolaldehyde transferase, rxn01200; EC 2.2.1.1; dG'0 0.3 +/- 0.3 kcal/mol (openTECR)
6. ribose-5-phosphate <=> D-Ribulose5-phosphate
  D-ribose-5-phosphate aldose-ketose-isomerase, rxn00777; EC 5.3.1.6; dG'0 0.7 +/- 0.3 kcal/mol (openTECR)
7. ATP + D-Ribulose5-phosphate <=> ADP + H+ + D-Ribulose 1,5-bisphosphate
  ATP:D-ribulose-5-phosphate 1-phosphotransferase, rxn01111; EC 2.7.1.19; dG'0 -3.1 +/- 1.5 kcal/mol (dGPredictor)
8. H2O + CO2 + D-Ribulose 1,5-bisphosphate <=> 2 H+ + 2 3-Phosphoglycerate
  3-phospho-D-glycerate carboxy-lyase (dimerizing; D-ribulose-1,5-bisphosphate-forming), rxn00018; EC 4.1.1.39
9. ATP + 3-Phosphoglycerate <=> ADP + 1,3-Bisphospho-D-glycerate
  ATP:3-phospho-D-glycerate 1-phosphotransferase, rxn01100; EC 2.7.2.3; dG'0 4.9 +/- 0.3 kcal/mol (openTECR)
10. NADP + Phosphate + Glyceraldehyde3-phosphate <=> NADPH + H+ + 1,3-Bisphospho-D-glycerate
  D-glyceraldehyde-3-phosphate:NADP+ oxidoreductase (phosphorylating), rxn00782; EC 1.2.1.13, 1.2.1.59; dG'0 0.3 +/- 1.5 kcal/mol (dGPredictor)
11. H2O + beta-D-Fructose 1,6-bisphosphate <=> Phosphate + beta-D-Fructose 6-phosphate
  beta-D-Fructose 1,6-bisphosphate 1-phosphohydrolase, rxn15494; EC 3.1.3.11; dG'0 -2.7 +/- 1.1 kcal/mol (openTECR)
12. Glyceraldehyde3-phosphate + beta-D-Fructose 6-phosphate <=> D-Xylulose5-phosphate + D-Erythrose4-phosphate
  beta-D-Fructose 6-phosphate:D-glyceraldehyde-3-phosphate glycolaldehyde transferase, rxn15271; EC 2.2.1.1; dG'0 1.8 +/- 0.4 kcal/mol (openTECR)
13. D-Ribulose5-phosphate <=> D-Xylulose5-phosphate
  D-Ribulose-5-phosphate 3-epimerase, rxn01116; EC 5.1.3.1; dG'0 -0.2 +/- 0.3 kcal/mol (openTECR)
14. NADP + H+ + 2 Reduced-ferredoxins <=> NADPH + 2 Oxidized-ferredoxins
  TPNH-ferredoxin reductase, rxn17196; EC 1.18.1.2
15. Oxidized-Plastocyanins [inside] + Reduced-ferredoxins [outside] <=> hn [inside] + Oxidized-ferredoxins [outside] + Plastocyanin-Reduced [inside]
  unnamed reaction, rxn42904; EC 1.97.1.12
16. 2 H2O + 2 Plastoquinone A + 4 hn <=> O2 + 2 Plastoquinol-9
  H2O:plastoquinone reductase (light-dependent), rxn20632; EC 1.10.3.9
17. Plastoquinol-9 + 2 Oxidized-Plastocyanins <=> 2 H+ + Plastoquinone A + 2 Plastocyanin-Reduced
  plastoquinol-plastocyanin reductase, rxn20595; EC 1.10.9.1, 1.10.99.1
18. O2 [inside] + 4 H+ [inside] + 2 Plastoquinol-9 [inside] <=> 2 H2O [inside] + 4 H+ [outside] + 2 Plastoquinone A [inside] + hn [inside]
  unnamed reaction, rxn46370; EC 1.10.3.9
19. 2 H+ [outside] + Plastoquinol-9 [inside] + 2 Oxidized-Plastocyanins [inside] <=> 4 H+ [inside] + Plastoquinone A [inside] + 2 Plastocyanin-Reduced [inside]
  unnamed reaction, rxn47815; EC 7.1.1.f

These steps belong to the MetaCyc pathway oxygenic photosynthesis.
Classes: ; Ethylene Biosynthesis; Storage Compound Biosynthesis; Fermentation to Alcohols; ; Plant Hormone Biosynthesis; Hormone Biosynthesis; Generation of Precursor Metabolite and Energy
Contained in: ethylene biosynthesis V (engineered); photosynthetic 3-hydroxybutanoate biosynthesis (engineered); 1-butanol autotrophic biosynthesis (engineered)
Contains: Calvin-Benson-Bassham cycle; pentose phosphate pathway (partial); photosynthesis light reactions